# decanoyl-CoA
Type: small molecule
Organism: Homo sapiens
Identifier: CHEBI:28493

Targets:
- decanoyl-CoA (small molecule) up-regulates the quantity of trans-dec-2-enoyl-CoA (small molecule) as its precursor. PMID 3035565